Pathway figure: Mentha arvensis Essential Oil Exerts Anti-Inflammatory in LPS-Stimulated Inflammatory Responses via Inhibition of ERK/NFKB Signaling Pathway and Anti-Atopic Dermatitis-like Effects in 2,4-Dinitrochlorobezene-Induced BALB/c Mice
Paper: Mentha arvensis Essential Oil Exerts Anti-Inflammatory in LPS-Stimulated Inflammatory Responses via Inhibition of ERK/NF-κB Signaling Pathway and Anti-Atopic Dermatitis-like Effects in 2,4-Dinitrochlorobezene-Induced BALB/c Mice. So-Yeon Kim, et al. Antioxidants (Basel). 2021 Dec;10(12):1941. PMC8750489, F9
Automatic matches of the figure's words to Homo sapiens gene names (unchecked): CAPG, CD46, MAPK1, MAPK3, MAPK11, MAPK12, MAPK13, MAPK14, MAPK8, MAPK9, MAPK10, EPHB2, IRF6, TLR4, NFKB1, RELA, SYT1, GORASP1, WNK1, CD40, ARHGEF7, ASCC1, H3P40, CRK, AIMP2, GRAP2, AHSA1, POLDIP2

Caption: Proposed mechanism of action of MAEO under LPS-induced inflammatory and DNCB-induced AD-like conditions.
